Regulator: TGFB1I1 (transforming growth factor beta 1 induced transcript 1)
Species: Homo sapiens
Database: CollecTRI2
Regulator class: transcription cofactor
Content: signed links from curated resources and from text mining of abstracts (ExTRI2); counts in brackets are statements of an increase or a decrease

Activated targets (25):
- MYOC (myocilin): ExTRI2 (3 up, 0 down); PMID 26313302
- DCTN6 (dynactin subunit 6): ExTRI2 (3 up, 0 down); PMID 19035221
- MMP13 (matrix metallopeptidase 13): ExTRI2 (7 up, 0 down); PMID 37311826, 37156857
- CIDEC (cell death inducing DFFA like effector c): ExTRI2; PMID 38159847
- CCL2 (C-C motif chemokine ligand 2): ExTRI2 (2 up, 0 down); PMID 31740661
- FOS (Fos proto-oncogene, AP-1 transcription factor subunit): ExTRI2 (6 up, 0 down); PMID 12631731, 12445807, 16141357, 14755691, 15706082
- AKT1 (AKT serine/threonine kinase 1): ExTRI2 (2 up, 0 down); PMID 35625759
- KRT20 (keratin 20): ExTRI2; PMID 15687259
- TGFB1 (transforming growth factor beta 1): ExTRI2 (3 up, 0 down); PMID 26405299, 18401422, 17299801
- CDKN1A (cyclin dependent kinase inhibitor 1A): ExTRI2 (5 up, 0 down); PMID 16141357, 14755691, 23007394, 17671518, 25835392, 15706082
- VDR (vitamin D receptor): ExTRI2 (2 up, 0 down); PMID 24825850
- FN1 (fibronectin 1): ExTRI2; PMID 37970347, 29348458
- CYP24A1 (cytochrome P450 family 24 subfamily A member 1): ExTRI2; PMID 24825850
- ACTA1 (actin alpha 1, skeletal muscle): ExTRI2 (2 up, 0 down); PMID 26759173, 26313302
- MAPK8 (mitogen-activated protein kinase 8): ExTRI2; PMID 35625759
- ESR1 (estrogen receptor 1): ExTRI2; PMID 10848625, 25763609
- MMP9 (matrix metallopeptidase 9): ExTRI2 (2 up, 2 down); PMID 31683179, 37970347, 30281903, 37463530
- FGF7 (fibroblast growth factor 7): ExTRI2; PMID 17166536, 16849583
- LOX (lysyl oxidase): ExTRI2 (2 up, 0 down); PMID 29242607
- ZNF395 (zinc finger protein 395): ExTRI2 (2 up, 0 down); PMID 37970347
- KLF4 (KLF transcription factor 4): ExTRI2; PMID 15687259
- MMP14 (matrix metallopeptidase 14): ExTRI2 (2 up, 0 down); PMID 24811612, 26769900
- CCN2 (cellular communication network factor 2): ExTRI2 (2 up, 0 down); PMID 20333347
- FABP1 (fatty acid binding protein 1): ExTRI2; PMID 15687259
- AR (androgen receptor): ExTRI2 (15 up, 2 down); PMID 12858356, 17364555, 17252558, 11856738, 11532379, 12700349, 17508020, 17202804 and 6 more

Repressed targets (15):
- CDH1 (cadherin 1): ExTRI2; PMID 31740661
- HNF4A (hepatocyte nuclear factor 4 alpha): ExTRI2; PMID 33310972
- ID1 (inhibitor of DNA binding 1): ExTRI2; PMID 21996749
- MYC (MYC proto-oncogene, bHLH transcription factor): ExTRI2 (0 up, 3 down); PMID 20818421
- NOX4 (NADPH oxidase 4): ExTRI2 (0 up, 6 down); PMID 24831009, 30281903
- NR2C2 (nuclear receptor subfamily 2 group C member 2): ExTRI2 (0 up, 3 down); PMID 21515881
- NR3C1 (nuclear receptor subfamily 3 group C member 1): ExTRI2 (2 up, 2 down); PMID 16624805, 16141357
- PAX6 (paired box 6): ExTRI2; PMID 28139974
- PRAP1 (proline rich acidic protein 1): ExTRI2; PMID 18812162
- RHOA (ras homolog family member A): ExTRI2 (1 up, 1 down); PMID 17299801, 21148292
- SERPINE1 (serpin family E member 1): ExTRI2 (0 up, 2 down); PMID 18762808, 15561701
- SMAD3 (SMAD family member 3): ExTRI2; PMID 15561701
- SMAD7 (SMAD family member 7): ExTRI2; PMID 36280700
- SRC (SRC proto-oncogene, non-receptor tyrosine kinase): ExTRI2 (1 up, 1 down); PMID 35625759, 9858471
- VIM (vimentin): ExTRI2; PMID 31644368

Targets with no sign in the literature, given a positive sign by the database's default rules (12):
- ACTA2 (actin alpha 2, smooth muscle): ExTRI2; PMID 31797546
- CALCA (calcitonin related polypeptide alpha): ExTRI2; PMID 19389829
- CCND1 (cyclin D1): ExTRI2; PMID 25835392
- COL1A1 (collagen type I alpha 1 chain): ExTRI2; PMID 31797546
- DKK1 (dickkopf Wnt signaling pathway inhibitor 1): ExTRI2; PMID 19389829
- EGFR (epidermal growth factor receptor): ExTRI2; PMID 23145173
- KLK2 (kallikrein related peptidase 2): ExTRI2; PMID 12124798
- KLK3 (kallikrein related peptidase 3): ExTRI2; PMID 12124798
- MYOD1 (myogenic differentiation 1): ExTRI2; PMID 10468589
- PTPN12 (protein tyrosine phosphatase non-receptor type 12): ExTRI2; PMID 10092676
- RHOG (ras homolog family member G): ExTRI2; PMID 31644368
- SNAI1 (snail family transcriptional repressor 1): ExTRI2; PMID 37970347
